Relations of Homo sapiens ANGPT4 in Comparative Toxicogenomics Database, through Pathway Commons
Pathway Commons computed the links between genes from records about chemicals. Many just mean that two genes share a chemical or a treatment in the cited papers.

ANGPT4 is affected by CGP 52608 [PMID 28238834]; Copper [PMID 30911355]; N(alpha)-methyl-L-tryptophan [PMID 31054353]; Nicotine [PMID 23825647]; S-(1,2-dichlorovinyl)-L-cysteine [PMID 35811015]; aflatoxin B1 [PMID 27153756]; aristolochic acid A [PMID 33212167]; atrazine [PMID 18585445]; benzo[a]pyrene [PMID 27901495]; bis(2-ethylhexyl) phthalate [PMID 31163220]; bisphenol A [PMID 31601247]; chelator [PMID 30911355]; diallyl disulfide [PMID 36758788]; diazinon [PMID 22964155]; ethylparaben [PMID 37690743]; lipopolysaccharide [PMID 35811015]; zinc sulfate [PMID 16330358].
ANGPT4 is in a complex with RORA.